EC 3.5.3.15: protein-arginine deiminase (BRENDA) (part 5 of 11)
Reaction: protein L-arginine + H2O = protein L-citrulline + NH3

Inhibitors (-) (continued):
- H2O2 (in vitro inhibitory to isoform Pad2 above 0.04 mM, peptidylarginine deiminase released from stimulated leukocytes is unaffected by exogenously added H2O2 at concentrations up to 1000 microM; in vitro inhibitory to isoform Pad4 above 0.04 mM, peptidylarginine deiminase released from stimulated leukocytes is unaffected by exogenously added H2O2 at concentrations up to 1000 microM); Homo sapiens [Damgaard 2017]
- interferon beta (inhibits PAD2); Homo sapiens [Algeciras 2007]
- iodoacetamide; Homo sapiens [Knuckley 2010a]
- iodoacetamide (PAD exhibits pseudo first-order loss of activity in the presence of 0.1-10 mM iodoacetamide. When substrate (0.8 mM N-alpha-benzoyl-L-arginine) is present in the inactivation reaction, PAD retains 88% activity after a 4 min incubation, compared to only 32% residual activity under the same reaction conditions in the absence of substrate); Porphyromonas gingivalis [Rodriguez 2010]
- iodoacetate (PAD exhibits pseudo first-order loss of activity in the presence of 0.5-20 mM iodoacetate); Porphyromonas gingivalis [Rodriguez 2010]
- iodoacetate (inhibits PAD3); Homo sapiens [Algeciras 2007]
- L-canavanine (suicide substrate); Porphyromonas gingivalis [Rodriguez 2010]
- leflunomide; Homo sapiens [Knuckley 2008]
- leupeptin (5 mM, complete inhibition); Porphyromonas gingivalis [McGraw 1999]
- lipid vesicle (binding of substrate myelin basic protein to lipid vesicles, consisting of 7.8% phosphatidylserine and 92.2% phosphatidylcholine, increases deimination activity, but in the 40 mino acid C-terminal region, where the arginyl residues are no longer deiminated, while they are deiminated in aqueous solution; binding of substrate myelin basic protein to lipid vesicles, consisting of 7.8% phosphatidylserine and 92.2% phosphatidylcholine, increases deimination activity, but in the 40 mino acid C-terminal region, where the arginyl residues are no longer deiminated, while they are deiminated in aqueous solution); Mus musculus [Wood 2008]
- methotrexate; Homo sapiens [Knuckley 2008]
- minocycline (a mixed type inhibitor); Homo sapiens [Knuckley 2008]
- monoiodoacetate; Rattus norvegicus [Fujisaki 1981]
- N-(3-{1-[([1,1'-biphenyl]-3-yl)methyl]-2,5-dioxoimidazolidin-4-yl}propyl)(chloro)ethanimidamide; Homo sapiens [Jamali 2015]
- N-(biphenyl-3-ylmethyl)-4-[(2-chloroethanimidoyl)amino]butanamide; Homo sapiens [Jamali 2015]
- N-[(1R)-1-(biphenyl-3-yl)ethyl]-4-[(2-chloroethanimidoyl)amino]butanamide; Homo sapiens [Jamali 2015]
- N-[(1S)-1-(2-tert-butyl-2H-tetrazol-5-yl)-4-[(2-fluoroethanimidoyl)amino]butyl][1,1'-biphenyl]-4-carboxamide (preferentially inhibits protein-arginine deiminase 2 by 25fold with the highest selectivity being observed for PAD2 over PAD4. Highly selective protein-arginine deiminase 2 inhibitor relative to the other protein-arginine deiminases); Homo sapiens [Subramanian 2015b]
- N-[(1S)-1-(2-tert-butyl-2H-tetrazol-5-yl)-4-[(2-fluoroethanimidoyl)amino]butyl]benzamide (preferentially inhibits protein-arginine deiminase 2 by 3fold with the highest selectivity being observed for PAD2 over PAD4. Highly selective protein-arginine deiminase 2 inhibitor relative to the other protein-arginine deiminases); Homo sapiens [Subramanian 2015b]
- N-[(1S)-1-(biphenyl-3-yl)ethyl]-4-[(2-chloroethanimidoyl)amino]butanamide; Homo sapiens [Jamali 2015]
- N-[(1S)-4-[(2-chloroethanimidoyl)amino]-1-(2H-tetrazol-5-yl)butyl][1,1'-biphenyl]-4-carboxamide; Homo sapiens [Subramanian 2015a]
- N-[(1S)-4-[(2-chloroethanimidoyl)amino]-1-(2H-tetrazol-5-yl)butyl]benzamide; Homo sapiens [Subramanian 2015a]
- N-[(1S)-4-[(2-fluoroethanimidoyl)amino]-1-(2H-tetrazol-5-yl)butyl][1,1'-biphenyl]-4-carboxamide; Homo sapiens [Subramanian 2015a]
- N-[(1S)-4-[(2-fluoroethanimidoyl)amino]-1-(2H-tetrazol-5-yl)butyl]benzamide; Homo sapiens [Subramanian 2015a]
- N-[(3'-bromobiphenyl-3-yl)methyl]-4-[(2-chloroethanimidoyl)amino]butanamide; Homo sapiens [Jamali 2015]
- N-[([1,1'-biphenyl]-3-yl)methyl]-4-[(2-chloroethanimidoyl)amino]butanamide (inhibitor at at 10 microM rescues thapsigargin-induced cell death in HEK293T cells); Homo sapiens [Jamali 2016]
- N-[3-(1H-imidazol-4-yl)propyl]-N'-{3-[(5-oxo-4-phenyl-1,2lambda~5~,5-oxadiazol-3-yl)oxy]propyl}guanidine hydrochloride (36% inhibition at 0.01 mM); Homo sapiens [Bozdag 2013]
- N-[3-[5-([1,1'-biphenyl]-3-yl)-1H-imidazol-2-yl]propyl](chloro)ethanimidamide (inhibitor at at 10 microM rescues thapsigargin-induced cell death in HEK293T cells); Homo sapiens [Jamali 2016]
- N-alpha-benzoyl-N5-(2-chloro-1-iminoethyl)-L-ornithine amide; Homo sapiens, Mus musculus, Oryctolagus cuniculus [Zendman 2007]
- N-alpha-benzoyl-N5-(2-chloro-1-iminoethyl)-L-ornithine amide (i.e. Cl-amidine, a PAD4 inactivator with enhanced potency); Homo sapiens [Luo 2006]
- N-alpha-benzoyl-N5-(2-chloro-1-iminoethyl)-L-ornithine ethyl ester; Mus musculus, Oryctolagus cuniculus [Zendman 2007]
- N-alpha-benzoyl-N5-(2-chloro-1-iminoethyl)-L-ornithine ethyl ester (complete inhibition of recombinant PAD4 at 2 mM); Homo sapiens [Zendman 2007]
- N-alpha-benzoyl-N5-(2-fluoro-1-iminoethyl)-L-ornithine amide (i.e. F-amidine, a potent and bioavailable irreversible inactivator of PAD4, structure of the PAD4-F-amidine-calcium complex, overview); Homo sapiens [Luo 2006]
- N-{(1S)-1-(2-tert-butyl-2H-tetrazol-5-yl)-4-[(2-chloroethanimidoyl)amino]butyl}[1,1'-biphenyl]-4-carboxamide; Homo sapiens [Subramanian 2015a]
- N-{(1S)-1-(2-tert-butyl-2H-tetrazol-5-yl)-4-[(2-chloroethanimidoyl)amino]butyl}benzamide; Homo sapiens [Subramanian 2015a]
- N-{(1S)-1-(2-tert-butyl-2H-tetrazol-5-yl)-4-[(2-fluoroethanimidoyl)amino]butyl}[1,1'-biphenyl]-4-carboxamide (preferentially inhibits isoform PAD2 by 3 to 25fold with the highest selectivity being observed for PAD2 over PAD4; preferentially inhibits isoform PAD2 by 3 to 25fold with the highest selectivity being observed for PAD2 over PAD4; preferentially inhibits isoform PAD2 by 3 to 25fold with the highest selectivity being observed for PAD2 over PAD4; preferentially inhibits isoform PAD2 by 3 to 25fold with the highest selectivity being observed for PAD2 over PAD4); Homo sapiens [Subramanian 2015a]
- N-{(1S)-1-(2-tert-butyl-2H-tetrazol-5-yl)-4-[(2-fluoroethanimidoyl)amino]butyl}benzamide (highly selective isoform PAD2 inhibitor; highly selective isoform PAD2 inhibitor; highly selective isoform PAD2 inhibitor; highly selective isoform PAD2 inhibitor); Homo sapiens [Subramanian 2015a]
- N-{(2S)-1-amino-5-[(2-chloroethanimidoyl)amino]-1-oxopentan-2-yl}benzamide; Homo sapiens [Jones 2009]
- N-{(2S)-1-amino-5-[(2-fluoroethanimidoyl)amino]-1-oxopentan-2-yl}benzamide; Homo sapiens [Jones 2009]
- N2-benzoyl-N5-(N,N-dimethylcarbamimidoyl)-L-ornithine (inhibits PAD4 at high micromolar to millimolar concentrations); Homo sapiens [Jones 2009]
- Nalpha-L-Arg methyl ester (12.5 mM, 48% inhibition); Porphyromonas gingivalis [McGraw 1999]
- oxalic acid 3-(N''-cyano-N'-{2-[({2-[(diaminomethylidene)amino]-1,3-thiazol-5-yl}methyl)sulfanyl]ethyl}carbamimidamido)propane-1,2-diyl dinitrate (8% inhibition at 0.01 mM); Homo sapiens [Bozdag 2013]
- oxalic acid 3-(N''-cyano-N'-{2-[({2-[(diaminomethylidene)amino]-1,3-thiazol-5-yl}methyl)sulfanyl]ethyl}carbamimidamido)propyl nitrate (10% inhibition at 0.01 mM); Homo sapiens [Bozdag 2013]
- oxalic acid 3-({2-[({5-[(dimethylamino)methyl]furan-2-yl}methyl)sulfanyl]ethyl}amino)-4-(methylamino)-1H-1lambda~4~,2,5-thiadiazol-1-one (9% inhibition at 0.01 mM); Homo sapiens [Bozdag 2013]
- paclitaxel (complete inhibition of amidine hydrolysis of benzoyl-Arg ethyl ester by 12.5 mM, complete inhibition of amidine hydrolysis of myelin basic protein by 0.5 mM, non-competitive); Bos taurus [Pritzker 1998]
- paclitaxel (inhibits PAD2); Homo sapiens [Algeciras 2007]
- paclitaxel (inhibits PAD4 at high micromolar to millimolar concentrations); Homo sapiens [Jones 2009]
- PCMB; Rattus norvegicus [Fujisaki 1981]
- streptomycin (a competitive inhibitor of PAD4); Homo sapiens [Knuckley 2008]
- sulfamethoxazole; Homo sapiens [Knuckley 2008]
- sulfapyridine; Homo sapiens [Knuckley 2008]
- tetracycline; Homo sapiens [Jones 2009]
- thiocitrulline (12.5 mM, complete inhibition); Porphyromonas gingivalis [McGraw 1999]
- Thiourea (50 mM, complete inhibition); Porphyromonas gingivalis [McGraw 1999]
- tosyl-L-leucinechloromethyl ketone (12.5 mM, 98% inhibition); Porphyromonas gingivalis [McGraw 1999]
- trimethoprim; Homo sapiens [Knuckley 2008]

Ki:
- inhibition kinetics; Homo sapiens [Luo 2006, Knuckley 2008]
- 0.0059 mM for N-alpha-benzoyl-N5-(2-chloro-1-iminoethyl)-L-ornithine amide; Homo sapiens [Luo 2006]
- 0.0216 mM for N-alpha-benzoyl-N5-(2-fluoro-1-iminoethyl)-L-ornithine amide; Homo sapiens [Luo 2006]
- 0.18 mM for Cl-amidine (in 100 mM HEPES (pH 7.6), CaCl2 (10 mM), TCEP (0.5 mM), NaCl (50 mM), temperature not specified in the publication); Homo sapiens [Jones 2009]
- 0.33 mM for F-amidine (in 100 mM HEPES (pH 7.6), CaCl2 (10 mM), TCEP (0.5 mM), NaCl (50 mM), temperature not specified in the publication); Homo sapiens [Jones 2009]
- 20 mM for 2-chloroacetamidine (IC50 above 0.5 mM, in 100 mM Tris-HCl (pH 7.6), CaCl2 (10 mM), dithiothreitol (5 mM), at 37°C); Homo sapiens [Jones 2009]

IC50:
- 0.0008 mM for Cl-amidine (isozyme PAD1, at 37°C, 10 mM CaCl2, 50 mM NaCl, 100 mM Tris-HCl, pH 7.6, 2 mM dithiothreitol); Homo sapiens [Knuckley 2010a]
- 0.0028 mM for 1-[[4-(benzoylamino)-5-(ethylamino)-5-oxopentyl]amino]-2-chloroethaniminium (isozyme PAD1, at 37°C, 10 mM CaCl2, 50 mM NaCl, 100 mM Tris-HCl, pH 7.6, 2 mM dithiothreitol); Homo sapiens [Knuckley 2010a]
- 0.0041 mM for 1-[[4-(benzoylamino)-5-(ethylamino)-5-oxopentyl]amino]-2-chloroethaniminium (isozyme PAD4, at 37°C, 10 mM CaCl2, 50 mM NaCl, 100 mM Tris-HCl, pH 7.6, 2 mM dithiothreitol); Homo sapiens [Knuckley 2010a]
- 0.0054 mM for N-[3-[5-([1,1'-biphenyl]-3-yl)-1H-imidazol-2-yl]propyl](chloro)ethanimidamide (pH not specified in the publication, temperature not specified in the publication); Homo sapiens [Jamali 2016]
- 0.0058 mM for N-[([1,1'-biphenyl]-3-yl)methyl]-4-[(2-chloroethanimidoyl)amino]butanamide (pH not specified in the publication, temperature not specified in the publication); Homo sapiens [Jamali 2016]
- 0.0062 mM for Cl-amidine (isozyme PAD3, at 37°C, 10 mM CaCl2, 50 mM NaCl, 100 mM Tris-HCl, pH 7.6, 2 mM dithiothreitol); Homo sapiens [Knuckley 2010a]
- 0.0074 mM for N-{(2S)-1-amino-5-[(2-chloroethanimidoyl)amino]-1-oxopentan-2-yl}benzamide (in 100 mM HEPES (pH 7.6), CaCl2 (10 mM), TCEP (0.5 mM), NaCl (50 mM), temperature not specified in the publication); Homo sapiens [Jones 2009]
- 0.0216 mM for F-amidine (isozyme PAD4, at 37°C, 10 mM CaCl2, 50 mM NaCl, 100 mM Tris-HCl, pH 7.6, 2 mM dithiothreitol); Homo sapiens [Knuckley 2010a]
- 0.022 mM for Cl-amidine (in 100 mM HEPES (pH 7.6), CaCl2 (10 mM), TCEP (0.5 mM), NaCl (50 mM), temperature not specified in the publication); Homo sapiens [Jones 2009]
- 0.022 mM for F-amidine (in 100 mM HEPES (pH 7.6), CaCl2 (10 mM), TCEP (0.5 mM), NaCl (50 mM), temperature not specified in the publication); Homo sapiens [Jones 2009]
- 0.024 mM for N-{(2S)-1-amino-5-[(2-fluoroethanimidoyl)amino]-1-oxopentan-2-yl}benzamide (in 100 mM HEPES (pH 7.6), CaCl2 (10 mM), TCEP (0.5 mM), NaCl (50 mM), temperature not specified in the publication); Homo sapiens [Jones 2009]
- 0.0243 mM for 1-[[4-(benzoylamino)-5-(ethylamino)-5-oxopentyl]amino]-2-fluoroethaniminium (isozyme PAD4, at 37°C, 10 mM CaCl2, 50 mM NaCl, 100 mM Tris-HCl, pH 7.6, 2 mM dithiothreitol); Homo sapiens [Knuckley 2010a]
- 0.026 mM for 1-[[4-(benzoylamino)-5-(ethylamino)-5-oxopentyl]amino]-2-chloroethaniminium (isozyme PAD3, at 37°C, 10 mM CaCl2, 50 mM NaCl, 100 mM Tris-HCl, pH 7.6, 2 mM dithiothreitol); Homo sapiens [Knuckley 2010a]
- 0.0295 mM for F-amidine (isozyme PAD1, at 37°C, 10 mM CaCl2, 50 mM NaCl, 100 mM Tris-HCl, pH 7.6, 2 mM dithiothreitol); Homo sapiens [Knuckley 2010a]
- 0.04 mM for 1-[[4-(benzoylamino)-5-(ethylamino)-5-oxopentyl]amino]-2-fluoroethaniminium (isozyme PAD1, at 37°C, 10 mM CaCl2, 50 mM NaCl, 100 mM Tris-HCl, pH 7.6, 2 mM dithiothreitol); Homo sapiens [Knuckley 2010a]
- 0.1 mM for chlortetracycline (in 100 mM Tris-HCl (pH 7.6), CaCl2 (10 mM), dithiothreitol (2 mM) and NaCl (50 mM) at 37°C); Homo sapiens [Jones 2009]
- 0.13 mM for H2O2 (pH 7.4, 23°C); Homo sapiens [Damgaard 2017]
- 0.157 mM for 1-[[4-(benzoylamino)-5-(ethylamino)-5-oxopentyl]amino]-2-fluoroethaniminium (isozyme PAD3, at 37°C, 10 mM CaCl2, 50 mM NaCl, 100 mM Tris-HCl, pH 7.6, 2 mM dithiothreitol); Homo sapiens [Knuckley 2010a]
- 0.35 mM for F-amidine (isozyme PAD3, at 37°C, 10 mM CaCl2, 50 mM NaCl, 100 mM Tris-HCl, pH 7.6, 2 mM dithiothreitol); Homo sapiens [Knuckley 2010a]
- 0.4 mM for benzoyl-Ngamma,Ngamma-dimethyl-Arg (IC50: 0.4 mM); Homo sapiens [Hidaka 2005]
- 0.4 mM for N2-benzoyl-N5-(N,N-dimethylcarbamimidoyl)-L-ornithine (in 100 mM Tris-HCl (pH 7.6), CaCl2 (10 mM), dithiothreitol (1 mM), at 37°C); Homo sapiens [Jones 2009]
- 0.5 mM for 2-chloroacetamidine (IC50 above 0.5 mM, in 100 mM Tris-HCl (pH 7.6), CaCl2 (10 mM), dithiothreitol (5 mM), at 37°C); Homo sapiens [Jones 2009]
- 0.5 mM for N-alpha-benzoyl-N5-(2-chloro-1-iminoethyl)-L-ornithine ethyl ester (recombinant PAD4, pH 7.6, 37°C); Homo sapiens [Zendman 2007]
- 0.78 mM for tetracycline (in 100 mM Tris-HCl (pH 7.6), CaCl2 (10 mM), dithiothreitol (2 mM) and NaCl (50 mM) at 37°C); Homo sapiens [Jones 2009]
- 1.8 mM for streptomycin (pH 7.6, 37°C, recombinant PAD4); Homo sapiens [Knuckley 2008]
- 10 mM for 5-aminosalicylic acid (above, pH 7.6, 37°C, recombinant PAD4); Homo sapiens [Knuckley 2008]
- 10 mM for azithromycin (above, pH 7.6, 37°C, recombinant PAD4); Homo sapiens [Knuckley 2008]
- 10 mM for methotrexate (above, pH 7.6, 37°C, recombinant PAD4); Homo sapiens [Knuckley 2008]
- 10 mM for sulfamethoxazole (above, pH 7.6, 37°C, recombinant PAD4); Homo sapiens [Knuckley 2008]
- 10 mM for sulfapyridine (above, pH 7.6, 37°C, recombinant PAD4); Homo sapiens [Knuckley 2008]
- 2.4 mM for leflunomide (pH 7.6, 37°C, recombinant PAD4); Homo sapiens [Knuckley 2008]
- 5 mM for paclitaxel (IC50 is about 5 mM, at 52°C for 30 min in 50 mM HEPES (pH 7.6), CaCl2 (5 mM), dithiothreitol (2 mM)); Homo sapiens [Jones 2009]
- 5.1 mM for clindamycin (pH 7.6, 37°C, recombinant PAD4); Homo sapiens [Knuckley 2008]
- 7.5 mM for trimethoprim (pH 7.6, 37°C, recombinant PAD4); Homo sapiens [Knuckley 2008]
- 8.1 mM for Azathioprine (pH 7.6, 37°C, recombinant PAD4); Homo sapiens [Knuckley 2008]

KM:
- 0.001 mM for filaggrin (hPADI2); Homo sapiens [Nakayama-Hamada 2005]
- 0.0029 mM for benzoyl-L-Arg; Porphyromonas gingivalis [McGraw 1999]
- 0.0054 mM for PPGFSPFR (pH 7.5, 37°C); Porphyromonas gingivalis [Bereta 2019]
- 0.0074 mM for IHAREIFDSR (pH 7.5, 37°C); Porphyromonas gingivalis [Bereta 2019]
- 0.013 mM for fibrinogen (hPADI2); Homo sapiens [Nakayama-Hamada 2005]
- 0.028 mM for benzoyl-Gly-L-Arg; Porphyromonas gingivalis [McGraw 1999]
- 0.038 mM for IHAREIFDSR (pH 7.5, 37°C); Porphyromonas gingivalis [Bereta 2019]
- 0.045 mM for PPGFSPFR (pH 7.5, 37°C); Porphyromonas gingivalis [Bereta 2019]
- 0.047 mM for bradykinin; Porphyromonas gingivalis [McGraw 1999]
- 0.055 mM for fibrinogen (hPADI4); Homo sapiens [Nakayama-Hamada 2005]
- 0.064 mM for filaggrin (hPADI4); Homo sapiens [Nakayama-Hamada 2005]
- 0.088 mM for [histone H4]-L-Arg (37°C, pH 7.6, mutant R374K); Homo sapiens [Slack 2011]
- 0.094 mM for [histone H4]-L-Arg (37°C, pH 7.6, mutant R639Q); Homo sapiens [Slack 2011]
- 0.1 mM for [histone H4]-L-Arg (37°C, pH 7.6, mutant R123Q); Homo sapiens [Slack 2011]
- 0.1 mM for N-alpha-benzoyl-L-arginine ethyl ester (mutant F221A/F222A, pH 7.6, 37°C); Homo sapiens [Slade 2015]
- 0.1 mM for N-alpha-benzoyl-L-arginine ethyl ester (mutant V469T, pH 7.5, 25°C); Homo sapiens [Lee 2017]
- 0.1 mM for N-alpha-benzoyl-L-arginine ethyl ester (pH 7.6, 37°C, mutant enzyme F221A/F222A); Homo sapiens [Slade 2015]
- 0.11 mM for 2-acetyl-Gly-Arg-Gly-Lys-Gly-Gly-Lys-Gly-Leu-Gly-Lys-Gly-Gly-Ala-Lys (isozyme PAD1, at 37°C, 10 mM CaCl2, 50 mM NaCl, 100 mM Tris-HCl, pH 7.6, 2 mM dithiothreitol); Homo sapiens [Knuckley 2010a]
- 0.11 mM for [histone H4]-L-Arg (37°C, pH 7.6, mutant R156Q); Homo sapiens [Slack 2011]
- 0.12 mM for N-alpha-benzoyl-L-arginine ethyl ester (mutant D123N, pH 7.6, 37°C); Homo sapiens [Slade 2015]
- 0.12 mM for N-alpha-benzoyl-L-arginine ethyl ester (pH 7.6, 37°C, mutant enzyme D123N); Homo sapiens [Slade 2015]
- 0.12 mM for WSRYH (in 60 mM MOPS buffer, pH 7.5 and 10 mM CaCl2, at 37°C); Homo sapiens [Stensland 2009]
- 0.14 mM for [histone H4]-L-Arg (37°C, pH 7.6, mutant R419K); Homo sapiens [Slack 2011]
- 0.14 mM for histone H4-L-arginine (isozyme PAD4, at 37°C, 10 mM CaCl2, 50 mM NaCl, 100 mM Tris-HCl, pH 7.6, 2 mM dithiothreitol); Homo sapiens [Knuckley 2010a]
- 0.14 mM for N-alpha-benzoyl-L-arginine ethyl ester (mutant D125A, pH 7.6, 37°C); Homo sapiens [Slade 2015]
- 0.14 mM for N-alpha-benzoyl-L-arginine ethyl ester (pH 7.6, 37°C, mutant enzyme D125A); Homo sapiens [Slade 2015]
- 0.141 mM for L-Arg; Porphyromonas gingivalis [McGraw 1999]
- 0.15 mM for [histone H4]-L-Arg (37°C, pH 7.6, mutant R374Q); Homo sapiens [Slack 2011]
- 0.15 mM for [histone H4]-L-Arg (37°C, pH 7.6, mutant R639K); Homo sapiens [Slack 2011]
- 0.15 mM for Ac-Ser-Gly-Arg-Gly-acetyl-Lys-Gly-Gly-acetyl-Lys-Gly-Leu-Gly-acetyl-Lys-Gly-Gly-Ala-acetyl-Lys (isozyme PAD1, at 37°C, 10 mM CaCl2, 50 mM NaCl, 100 mM Tris-HCl, pH 7.6, 2 mM dithiothreitol); Homo sapiens [Knuckley 2010a]
- 0.15 mM for Ac-Ser-Gly-Arg-Gly-Lys-Gly-Gly-Lys-Gly-Leu-Gly-Lys-Gly-Gly-Ala-Lys (isozyme PAD3, at 37°C, 10 mM CaCl2, 50 mM NaCl, 100 mM Tris-HCl, pH 7.6, 2 mM dithiothreitol); Homo sapiens [Knuckley 2010a]
- 0.15 mM for benzoyl-Arg-ethyl ester (pH 7.6, 37°C, hPADI2 expressed by baculovirus); Homo sapiens [Nakayama-Hamada 2005]
- 0.152 mM for benzoyl-L-Arg-NH2; Porphyromonas gingivalis [McGraw 1999]
- 0.16 mM for Ac-Ser-Gly-Arg-Gly-Lys-Gly-Gly-Lys-Gly-Leu-Gly-Lys-Gly-Gly-Ala (isozyme PAD1, at 37°C, 10 mM CaCl2, 50 mM NaCl, 100 mM Tris-HCl, pH 7.6, 2 mM dithiothreitol); Homo sapiens [Knuckley 2010a]
- 0.16 mM for benzoyl-Arg-NH2 (pH 7.6, 37°C, hPADI4 expressed in Escherichia coli); Homo sapiens [Nakayama-Hamada 2005]
- 0.16 mM for N-alpha-benzoyl-L-arginine amide (isozyme PAD1, at 37°C, 10 mM CaCl2, 50 mM NaCl, 100 mM Tris-HCl, pH 7.6, 2 mM dithiothreitol); Homo sapiens [Knuckley 2010a]
- 0.16 mM for N-alpha-benzoyl-L-arginine ethyl ester (pH 7.6, 37°C, wild-type enzyme); Homo sapiens [Slade 2015]
- 0.16 mM for N-alpha-benzoyl-L-arginine ethyl ester (wild-type, pH 7.6, 37°C); Homo sapiens [Slade 2015]
- 0.17 mM for [histone H4]-L-Arg (37°C, pH 7.6, mutant A112G); Homo sapiens [Slack 2011]
- 0.17 mM for Ac-Ser-Gly-Arg-Gly-Lys-Gly-Gly-Lys-Gly-Leu-Gly-Lys-Gly-Gly-Ala-Ala-Arg-His-Arg-Ala-Val (isozyme PAD4, at 37°C, 10 mM CaCl2, 50 mM NaCl, 100 mM Tris-HCl, pH 7.6, 2 mM dithiothreitol); Homo sapiens [Knuckley 2010a]
- 0.18 mM for 2-acetyl-Gly-Arg-Gly-Lys-Gly-Gly-Lys-Gly-Leu-Gly-Lys-Gly-Gly-Ala-Lys (isozyme PAD4, at 37°C, 10 mM CaCl2, 50 mM NaCl, 100 mM Tris-HCl, pH 7.6, 2 mM dithiothreitol); Homo sapiens [Knuckley 2010a]
- 0.18 mM for [histone H4]-L-Arg (37°C, pH 7.6, mutant R156K); Homo sapiens [Slack 2011]
- 0.18 mM for [histone H4]-L-Arg (37°C, pH 7.6, mutant R609Q); Homo sapiens [Slack 2011]
- 0.187 mM for YWRDH (in 60 mM MOPS buffer, pH 7.5 and 10 mM CaCl2, at 37°C); Homo sapiens [Stensland 2009]
- 0.19 mM for N-alpha-benzoyl-L-arginine ethyl ester (isozyme PAD1, at 37°C, 10 mM CaCl2, 50 mM NaCl, 100 mM Tris-HCl, pH 7.6, 2 mM dithiothreitol); Homo sapiens [Knuckley 2010a]
- 0.2 mM for [histone H4]-L-Arg (37°C, pH 7.6, mutant S55G); Homo sapiens [Slack 2011]
- 0.2 mM for Ac-Ser-Gly-Arg-Gly-Lys-Gly-Gly-Lys-Gly-Leu-Gly-Lys-Gly-Gly-Ala-Lys (isozyme PAD1, at 37°C, 10 mM CaCl2, 50 mM NaCl, 100 mM Tris-HCl, pH 7.6, 2 mM dithiothreitol); Homo sapiens [Knuckley 2010a]
- 0.21 mM for [histone H4]-L-Arg (37°C, pH 7.6, wild-type); Homo sapiens [Slack 2011]
- 0.21 mM for Ac-Ser-Gly-Arg-Gly-Lys-Gly-Gly-Lys-Gly-Leu-Gly-Lys-Gly-Gly-Ala-Lys-Arg-His-Arg-Lys-Val (isozyme PAD1, at 37°C, 10 mM CaCl2, 50 mM NaCl, 100 mM Tris-HCl, pH 7.6, 2 mM dithiothreitol); Homo sapiens [Knuckley 2010a]
- 0.22 mM for [histone H4]-L-Arg (37°C, pH 7.6, mutant R419Q); Homo sapiens [Slack 2011]
- 0.22 mM for Ac-Ser-Gly-Arg-Gly-Lys-Gly-Gly-Lys-Gly-Leu-Gly-Lys-Gly-Gly-Ala-Lys-Arg-His (isozyme PAD1, at 37°C, 10 mM CaCl2, 50 mM NaCl, 100 mM Tris-HCl, pH 7.6, 2 mM dithiothreitol); Homo sapiens [Knuckley 2010a]
- 0.24 mM for [histone H4]-L-Arg (37°C, pH 7.6, mutant R123K); Homo sapiens [Slack 2011]
- 0.24 mM for Nalpha-benzoyl-L-arginine methyl ester (at pH 7.6 and 37°C); Homo sapiens [Dreyton 2014]
- 0.25 mM for benzoyl-L-arginine amide (37°C); Homo sapiens [Kearney 2005]
- 0.25 mM for N-alpha-benzoyl-L-arginine amide (isozyme PAD4, at 37°C, 10 mM CaCl2, 50 mM NaCl, 100 mM Tris-HCl, pH 7.6, 2 mM dithiothreitol); Homo sapiens [Knuckley 2010a]
- 0.25 mM for N-alpha-benzoyl-L-arginine ethyl ester (mutant D169A, pH 7.6, 37°C); Homo sapiens [Slade 2015]
- 0.25 mM for N-alpha-benzoyl-L-arginine ethyl ester (pH 7.6, 37°C, mutant enzyme D169A); Homo sapiens [Slade 2015]
- 0.25 mM for Nalpha-benzoyl-L-arginine amide (at pH 7.5 and 37°C); Homo sapiens [Bozdag 2013]
- 0.26 mM for [histone H4]-L-Arg (37°C, pH 7.6, mutant R484K); Homo sapiens [Slack 2011]
- 0.27 mM for MWRHV (in 60 mM MOPS buffer, pH 7.5 and 10 mM CaCl2, at 37°C); Homo sapiens [Stensland 2009]
- 0.27 mM for Nalpha-benzoyl-L-arginine ethyl ester (at pH 7.6 and 37°C); Homo sapiens [Dreyton 2014]
- 0.3 mM for [histone H4]-L-Arg (37°C, pH 7.6, mutant R484Q); Homo sapiens [Slack 2011]
- 0.3 mM for Ac-Ala-Gly-Arg-Gly-Lys (isozyme PAD1, at 37°C, 10 mM CaCl2, 50 mM NaCl, 100 mM Tris-HCl, pH 7.6, 2 mM dithiothreitol); Homo sapiens [Knuckley 2010a]
- 0.3 mM for N-alpha-benzoyl-L-arginine ethyl ester (mutant W548K, pH 7.5, 25°C); Homo sapiens [Lee 2017]
- 0.31 mM for Nalpha-benzoyl-L-arginine ethyl ester (wild-type, pH 7.4, 25°C); Homo sapiens [Liu 2011]
- 0.32 mM for 3-acetyl-Arg-Gly-Lys-Gly-Gly-Lys-Gly-Leu-Gly-Lys-Gly-Gly-Ala-Lys (isozyme PAD4, at 37°C, 10 mM CaCl2, 50 mM NaCl, 100 mM Tris-HCl, pH 7.6, 2 mM dithiothreitol); Homo sapiens [Knuckley 2010a]
- 0.325 mM for KDRNW (in 60 mM MOPS buffer, pH 7.5 and 10 mM CaCl2, at 37°C); Homo sapiens [Stensland 2009]
- 0.33 mM for benzoyl-Arg ethyl ester; Bos taurus [Kubilus 1983]
- 0.33 mM for N-alpha-benzoyl-L-arginine ethyl ester (mutant D166A, pH 7.6, 37°C); Homo sapiens [Slade 2015]
- 0.33 mM for N-alpha-benzoyl-L-arginine ethyl ester (pH 7.6, 37°C, mutant enzyme D166A); Homo sapiens [Slade 2015]
- 0.34 mM for Ac-Ser-Gly-Arg-Gly-Lys-Gly-Gly-Lys-Gly-Leu-Gly-Lys-Gly-Gly-Ala-Ala-Arg-His-Arg-Ala-Val (isozyme PAD1, at 37°C, 10 mM CaCl2, 50 mM NaCl, 100 mM Tris-HCl, pH 7.6, 2 mM dithiothreitol); Homo sapiens [Knuckley 2010a]
- 0.345 mM for WTRGE (in 60 mM MOPS buffer, pH 7.5 and 10 mM CaCl2, at 37°C); Homo sapiens [Stensland 2009]
- 0.35 mM for [histone H4]-L-Arg (37°C, pH 7.6, mutant A82V); Homo sapiens [Slack 2011]
- 0.35 mM for benzoyl-L-Arg ethyl ester (pH 7.6, 55°C, peptidylarginine deiminase 1); Homo sapiens [Mechin 2005]
- 0.35 mM for Nalpha-benzoyl-L-arginine ethyl ester (mutant D273A/R544A, pH 7.4, 25°C); Homo sapiens [Liu 2011]
- 0.36 mM for 3-acetyl-Arg-Gly-Lys-Gly-Gly-Lys-Gly-Leu-Gly-Lys-Gly-Gly-Ala-Lys (isozyme PAD1, at 37°C, 10 mM CaCl2, 50 mM NaCl, 100 mM Tris-HCl, pH 7.6, 2 mM dithiothreitol); Homo sapiens [Knuckley 2010a]
- 0.36 mM for Nalpha-benzoyl-L-arginine ethyl ester (mutant D547A, pH 7.4, 25°C); Homo sapiens [Liu 2011]
- 0.36 mM for Nalpha-benzoyl-L-arginine ethyl ester (mutant Y237A, pH 7.4, 25°C); Homo sapiens [Liu 2011]
- 0.37 mM for Ac-Ser-Gly-Arg-Gly-Ala (isozyme PAD1, at 37°C, 10 mM CaCl2, 50 mM NaCl, 100 mM Tris-HCl, pH 7.6, 2 mM dithiothreitol); Homo sapiens [Knuckley 2010a]
- 0.37 mM for N-alpha-benzoyl-L-arginine methyl ester (isozyme PAD1, at 37°C, 10 mM CaCl2, 50 mM NaCl, 100 mM Tris-HCl, pH 7.6, 2 mM dithiothreitol); Homo sapiens [Knuckley 2010a]
- 0.372 mM for TKQTARKSTGGK (in 60 mM MOPS buffer, pH 7.5 and 10 mM CaCl2, at 37°C); Homo sapiens [Stensland 2009]
- 0.38 mM for benzoyl-L-Arg (pH 7.6, 55°C, peptidylarginine deiminase 1); Homo sapiens [Mechin 2005]
- 0.38 mM for Nalpha-benzoyl-L-arginine ethyl ester (mutant Y237A/E281A, pH 7.4, 25°C); Homo sapiens [Liu 2011]
- 0.4 mM for N-alpha-benzoyl-L-arginine ethyl ester (mutant C434A, pH 7.5, 25°C); Homo sapiens [Lee 2017]
- 0.4 mM for N-alpha-benzoyl-L-arginine ethyl ester (mutant D465A, pH 7.5, 25°C); Homo sapiens [Lee 2017]
- 0.4 mM for N-alpha-benzoyl-L-arginine ethyl ester (mutant F576A, pH 7.5, 25°C); Homo sapiens [Lee 2017]
- 0.4 mM for N-alpha-benzoyl-L-arginine ethyl ester (mutant L279A, pH 7.5, 25°C); Homo sapiens [Lee 2017]
- 0.4 mM for N-alpha-benzoyl-L-arginine ethyl ester (mutant L279I, pH 7.5, 25°C); Homo sapiens [Lee 2017]
- 0.4 mM for N-alpha-benzoyl-L-arginine ethyl ester (mutant R374Q, pH 7.5, 25°C); Homo sapiens [Lee 2017]
- 0.4 mM for Nalpha-benzoyl-L-arginine ethyl ester (mutant R8A/D547A, pH 7.4, 25°C); Homo sapiens [Liu 2011]
- 0.41 mM for benzoyl-L-arginine (37°C); Homo sapiens [Kearney 2005]
- 0.41 mM for Nalpha-benzoyl-L-arginine (at pH 7.5 and 37°C); Homo sapiens [Bozdag 2013]
- 0.42 mM for Ac-Ser-Gly-Arg-Gly-Lys-Gly-Gly-Lys-Gly-Leu-Gly-Lys-Gly-Gly-Ala-Lys-Arg-His-Arg-Lys-Val (isozyme PAD3, at 37°C, 10 mM CaCl2, 50 mM NaCl, 100 mM Tris-HCl, pH 7.6, 2 mM dithiothreitol); Homo sapiens [Knuckley 2010a]
- 0.43 mM for Ac-Ser-Gly-Arg-Gly-Lys-Gly-Gly-Lys-Gly-Leu-Gly-Lys-Gly-Gly-Ala-Ala-Arg-His-Arg-Lys-Val (isozyme PAD4, at 37°C, 10 mM CaCl2, 50 mM NaCl, 100 mM Tris-HCl, pH 7.6, 2 mM dithiothreitol); Homo sapiens [Knuckley 2010a]
- 0.44 mM for Ac-Ser-Gly-Ala-Gly-Lys-Gly-Gly-Lys-Gly-Leu-Gly-Lys-Gly-Gly-Ala-Ala-Arg-His-Arg-Lys-Val (isozyme PAD1, at 37°C, 10 mM CaCl2, 50 mM NaCl, 100 mM Tris-HCl, pH 7.6, 2 mM dithiothreitol); Homo sapiens [Knuckley 2010a]
- 0.44 mM for Nalpha-benzoyl L-arginine ethyl ester (37°C, pH 7.6, mutant S55G); Homo sapiens [Slack 2011]
- 0.45 mM for LDRGE (in 60 mM MOPS buffer, pH 7.5 and 10 mM CaCl2, at 37°C); Homo sapiens [Stensland 2009]
- 0.45 mM for Nalpha-benzoyl L-arginine ethyl ester (37°C, pH 7.6, mutant R484K); Homo sapiens [Slack 2011]
- 0.45 mM for Nalpha-benzoyl L-arginine ethyl ester (37°C, pH 7.6, mutant R484Q); Homo sapiens [Slack 2011]
- 0.45 mM for Nalpha-benzoyl-L-arginine ethyl ester (mutant E281A, pH 7.4, 25°C); Homo sapiens [Liu 2011]
- 0.47 mM for Nalpha-benzoyl-L-arginine ethyl ester (mutant R8A, pH 7.4, 25°C); Homo sapiens [Liu 2011]
- 0.47 mM for Nalpha-benzoyl-L-arginine ethyl ester (mutant R8H, pH 7.4, 25°C); Homo sapiens [Liu 2011]
- 0.48 mM for Ac-Ser-Gly-Arg-Gly-Lys-Gly-Gly-Lys-Gly-Leu-Gly-Lys-Gly-Gly-Ala-Lys-Arg-His-Ala-Ala-Val (isozyme PAD1, at 37°C, 10 mM CaCl2, 50 mM NaCl, 100 mM Tris-HCl, pH 7.6, 2 mM dithiothreitol); Homo sapiens [Knuckley 2010a]
- 0.48 mM for Ac-Ser-Gly-Arg-Gly-Lys-Gly-Gly-Lys-Gly-Leu-Gly-Lys-Gly-Gly-Ala-Lys-Lys-His-Lys-Ala-Val (isozyme PAD1, at 37°C, 10 mM CaCl2, 50 mM NaCl, 100 mM Tris-HCl, pH 7.6, 2 mM dithiothreitol); Homo sapiens [Knuckley 2010a]
- 0.48 mM for Nalpha-benzoyl L-arginine ethyl ester (37°C, pH 7.6, mutant R205Q); Homo sapiens [Slack 2011]
- 0.48 mM for Nalpha-benzoyl-L-arginine amide (at pH 7.6 and 37°C); Homo sapiens [Dreyton 2014]
- 0.5 mM for benzoyl-Arg ethyl ester (native enzyme); Mus musculus [Ohsugi 1995]
- 0.5 mM for benzoyl-L-Arg ethyl ester (pH 7.6, 55°C, peptidylarginine deiminase 2); Homo sapiens [Mechin 2005]
- 0.5 mM for N-alpha-benzoyl-L-arginine ethyl ester (mutant L6D, pH 7.5, 25°C); Homo sapiens [Lee 2017]
- 0.5 mM for N-alpha-benzoyl-L-arginine ethyl ester (mutant L6I, pH 7.5, 25°C); Homo sapiens [Lee 2017]
- 0.5 mM for N-alpha-benzoyl-L-arginine ethyl ester (mutant V283I, pH 7.5, 25°C); Homo sapiens [Lee 2017]
- 0.5 mM for N-alpha-benzoyl-L-arginine ethyl ester (mutant V284I, pH 7.5, 25°C); Homo sapiens [Lee 2017]
- 0.5 mM for N-alpha-benzoyl-L-arginine ethyl ester (wild-type, pH 7.5, 25°C); Homo sapiens [Lee 2017]
- 0.5 mM for Nalpha-benzoyl L-arginine ethyl ester (37°C, pH 7.6, mutant R156K); Homo sapiens [Slack 2011]
- 0.5 mM for Nalpha-benzoyl-L-arginine ethyl ester (mutant R8K, pH 7.4, 25°C); Homo sapiens [Liu 2011]
- 0.52 mM for Ac-Ser-Gly-Arg-Gly-Lys-Gly-Gly-Lys-Gly-Leu-Gly-Lys-Gly-Gly-Ala-Lys-Arg-His (isozyme PAD4, at 37°C, 10 mM CaCl2, 50 mM NaCl, 100 mM Tris-HCl, pH 7.6, 2 mM dithiothreitol); Homo sapiens [Knuckley 2010a]
- 0.53 mM for benzoyl-L-Arg methyl ester (recombinant enzyme); Mus musculus [Ohsugi 1995]
- 0.54 mM for benzoyl-Arg ethyl ester (recombinant enzyme); Mus musculus [Ohsugi 1995]
- 0.54 mM for benzoyl-L-Arg methyl ester (native enzyme); Mus musculus [Ohsugi 1995]
- 0.575 mM for TSTGGRQGSHH (in 60 mM MOPS buffer, pH 7.5 and 10 mM CaCl2, at 37°C); Homo sapiens [Stensland 2009]
- 0.58 mM for Ac-Ser-Gly-Arg-Ala-Lys (isozyme PAD1, at 37°C, 10 mM CaCl2, 50 mM NaCl, 100 mM Tris-HCl, pH 7.6, 2 mM dithiothreitol); Homo sapiens [Knuckley 2010a]
- 0.58 mM for Ac-Ser-Gly-Arg-Gly-Lys-Gly-Gly-Lys-Gly-Leu-Gly-Lys-Gly-Gly-Ala (isozyme PAD4, at 37°C, 10 mM CaCl2, 50 mM NaCl, 100 mM Tris-HCl, pH 7.6, 2 mM dithiothreitol); Homo sapiens [Knuckley 2010a]
- 0.58 mM for Nalpha-benzoyl L-arginine ethyl ester (37°C, pH 7.6, wild-type); Homo sapiens [Slack 2011]
- 0.59 mM for Ac-Ser-Gly-Arg-Gly-acetyl-Lys-Gly-Gly-acetyl-Lys-Gly-Leu-Gly-acetyl-Lys-Gly-Gly-Ala-acetyl-Lys (isozyme PAD3, at 37°C, 10 mM CaCl2, 50 mM NaCl, 100 mM Tris-HCl, pH 7.6, 2 mM dithiothreitol); Homo sapiens [Knuckley 2010a]
- 0.59 mM for Ac-Ser-Gly-Arg-Gly-Lys-Gly-Gly-Lys-Gly-Leu-Gly-Lys-Gly-Gly-Ala-Lys (isozyme PAD4, at 37°C, 10 mM CaCl2, 50 mM NaCl, 100 mM Tris-HCl, pH 7.6, 2 mM dithiothreitol); Homo sapiens [Knuckley 2010a]
- 0.6 mM for N-alpha-benzoyl-L-arginine ethyl ester (mutant D389A, pH 7.6, 37°C); Homo sapiens [Slade 2015]
- 0.6 mM for N-alpha-benzoyl-L-arginine ethyl ester (mutant L6A, pH 7.5, 25°C); Homo sapiens [Lee 2017]
- 0.6 mM for N-alpha-benzoyl-L-arginine ethyl ester (pH 7.6, 37°C, mutant enzyme D389A); Homo sapiens [Slade 2015]
- 0.6 mM for Nalpha-benzoyl-L-arginine ethyl ester (mutant R8Q , pH 7.4, 25°C); Homo sapiens [Liu 2011]
- 0.63 mM for benzoyl-Arg-methyl ester (pH 7.6, 37°C, hPADI4 expressed in Escherichia coli); Homo sapiens [Nakayama-Hamada 2005]
- 0.64 mM for Ac-Ser-Gly-Arg-Gly-Lys-Gly-Gly-Lys-Gly-Leu-Gly-Lys-Gly-Gly-Ala-Lys-Arg-His-Arg-Lys-Val (isozyme PAD4, at 37°C, 10 mM CaCl2, 50 mM NaCl, 100 mM Tris-HCl, pH 7.6, 2 mM dithiothreitol); Homo sapiens [Knuckley 2010a]
- 0.66 mM for Ac-Ser-Gly-Arg-Gly-Lys-Gly-Gly-Lys-Gly-Leu-Gly-Lys-Gly-Gly-Ala-Ala-Arg-His-Arg-Lys-Val (isozyme PAD1, at 37°C, 10 mM CaCl2, 50 mM NaCl, 100 mM Tris-HCl, pH 7.6, 2 mM dithiothreitol); Homo sapiens [Knuckley 2010a]
- 0.69 mM for Ac-Ser-Ala-Arg-Gly-Lys (isozyme PAD3, at 37°C, 10 mM CaCl2, 50 mM NaCl, 100 mM Tris-HCl, pH 7.6, 2 mM dithiothreitol); Homo sapiens [Knuckley 2010a]

References:
[Fujisaki 1981] Fujisaki, M.; Sugawara, K. Properties of peptidylarginine deiminase from the epidermis of newborn rats (1981), J. Biochem., 89, 257-263.
[Kubilus 1983] Kubilus, J.; Baden, H.P. Purification and properties of a brain enzyme which deiminates proteins (1983), Biochim. Biophys. Acta, 745, 285-291.
[Ohsugi 1995] Ohsugi, I.; Takahara, H.; Shiraiwa, M.; Sugawara, K. Expression of mouse uterine peptidylarginine deiminase in Escherichia coli: construction of expression plasmid and properties of the recombinant enzyme (1995), Arch. Biochem. Biophys., 317, 62-68.
[Pritzker 1998] Pritzker, L.B.; Moscarello, M.A. A novel microtubule independent effect of paclitaxel: the inhibition of peptidylarginine deiminase from bovine brain (1998), Biochim. Biophys. Acta, 1388, 154-160.
[McGraw 1999] McGraw, W.T.; Potempa, J.; Farley, D.; Travis, J. Purification, characterization, and sequence analysis of a potential virulence factor from Porphyromonas gingivalis. Peptidylarginine deiminase (1999), Infect. Immun., 67, 3248-3256.
[Nakayama-Hamada 2005] Nakayama-Hamada, M.; Suzuki, A.; Kubota, K.; Takazawa, T.; Ohsaka, M.; Kawaida, R.; Ono, M.; Kasuya, A.; Furukawa, H.; Yamada, R.; Yamamoto, K. Comparison of enzymatic properties between hPADI2 and hPADI4 (2005), Biochem. Biophys. Res. Commun., 327, 192-200.
[Kearney 2005] Kearney, P.L.; Bhatia, M.; Jones, N.G.; Yuan, L.; Glascock, M.C.; Catchings, K.L.; Yamada, M.; Thompson, P.R. Kinetic characterization of protein arginine deiminase 4: a transcriptional corepressor implicated in the onset and progression of rheumatoid arthritis (2005), Biochemistry, 44, 10570-10582.
[Mechin 2005] Mechin, M.C.; Enji, M.; Nachat, R.; Chavanas, S.; Charveron, M.; Ishida-Yamamoto, A.; Serre, G.; Takahara, H.; Simon, M. The peptidylarginine deiminases expressed in human epidermis differ in their substrate specificities and subcellular locations (2005), Cell. Mol. Life Sci., 62, 1984-1995.
[Hidaka 2005] Hidaka, Y.; Hagiwara, T.; Yamada, M. Methylation of the guanidino group of arginine residues prevents citrullination by peptidylarginine deiminase IV (2005), FEBS Lett., 579, 4088-4092.
[Zendman 2007] Zendman, A.J.; Raijmakers, R.; Nijenhuis, S.; Vossenaar, E.R.; Tillaart, M.; Chirivi, R.G.; Raats, J.M.; van Venrooij, W.J.; Drijfhout, J.W.; Pruijn, G.J. ABAP: antibody-based assay for peptidylarginine deiminase activity (2007), Anal. Biochem., 369, 232-240.
[Luo 2006] Luo, Y.; Arita, K.; Bhatia, M.; Knuckley, B.; Lee, Y.H.; Stallcup, M.R.; Sato, M.; Thompson, P.R. Inhibitors and inactivators of protein arginine deiminase 4: functional and structural characterization (2006), Biochemistry, 45, 11727-11736.
[Knuckley 2008] Knuckley, B.; Luo, Y.; Thompson, P.R. Profiling protein arginine deiminase 4 (PAD4): a novel screen to identify PAD4 inhibitors (2008), Bioorg. Med. Chem., 16, 739-745.
[Algeciras 2007] Algeciras, M.E.; Bhattacharya, S.K. Targeting optic nerve citrullination in glaucoma: a role for protein-arginine deiminase 2 (PAD2) inhibitors (2007), Drugs Future, 32, 999-1005.
[Wood 2008] Wood, D.D.; Ackerley, C.A.; Brand, B.; Zhang, L.; Raijmakers, R.; Mastronardi, F.G.; Moscarello, M.A. Myelin localization of peptidylarginine deiminases 2 and 4: comparison of PAD2 and PAD4 activities (2008), Lab. Invest., 88, 354-364.
[Stensland 2009] Stensland, M.E.; Pollmann, S.; Molberg, ?.; Sollid, L.M.; Fleckenstein, B. Primary sequence, together with other factors, influence peptide deimination by peptidylarginine deiminase-4 (2009), Biol. Chem., 390, 99-107.
[Rodriguez 2010] Rodriguez, S.B.; Stitt, B.L.; Ash, D.E. Cysteine 351 is an essential nucleophile in catalysis by Porphyromonas gingivalis peptidylarginine deiminase (2010), Arch. Biochem. Biophys., 504, 190-196.
[Knuckley 2010a] Knuckley, B.; Causey, C.P.; Jones, J.E.; Bhatia, M.; Dreyton, C.J.; Osborne, T.C.; Takahara, H.; Thompson, P.R. Substrate specificity and kinetic studies of PADs 1, 3, and 4 identify potent and selective inhibitors of protein arginine deiminase 3 (2010), Biochemistry, 49, 4852-4863.
[Jones 2009] Jones, J.E.; Causey, C.P.; Knuckley, B.; Slack-Noyes, J.L.; Thompson, P.R. Protein arginine deiminase 4 (PAD4): Current understanding and future therapeutic potential (2009), Curr. Opin. Drug Discov. Devel., 12, 616-627.
[Slack 2011] Slack, J.L.; Jones, L.E.; Bhatia, M.M.; Thompson, P.R. Autodeimination of protein arginine deiminase 4 alters protein-protein interactions but not activity (2011), Biochemistry, 50, 3997-4010.
[Liu 2011] Liu, Y.L.; Chiang, Y.H.; Liu, G.Y.; Hung, H.C. Functional role of dimerization of human peptidylarginine deiminase 4 (PAD4) (2011), PLoS ONE, 6, e21314.
[Dreyton 2014] Dreyton, C.J.; Knuckley, B.; Jones, J.E.; Lewallen, D.M.; Thompson, P.R. Mechanistic studies of protein arginine deiminase 2: evidence for a substrate-assisted mechanism (2014), Biochemistry, 53, 4426-4433.
[Bozdag 2013] Bozdag, M.; Dreker, T.; Henry, C.; Tosco, P.; Vallaro, M.; Fruttero, R.; Scozzafava, A.; Carta, F.; Supuran, C.T. Novel small molecule protein arginine deiminase 4 (PAD4) inhibitors (2013), Bioorg. Med. Chem. Lett., 23, 715-719.
[Jamali 2015] Jamali, H.; Khan, H.A.; Stringer, J.R.; Chowdhury, S.; Ellman, J.A. Identification of multiple structurally distinct, nonpeptidic small molecule inhibitors of protein arginine deiminase 3 using a substrate-based fragment method (2015), J. Am. Chem. Soc., 137, 3616-3621.
[Subramanian 2015a] Subramanian, V.; Knight, J.S.; Parelkar, S.; Anguish, L.; Coonrod, S.A.; Kaplan, M.J.; Thompson, P.R. Design, synthesis, and biological evaluation of tetrazole analogs of Cl-amidine as protein arginine deiminase inhibitors (2015), J. Med. Chem., 58, 1337-1344.
[Slade 2015] Slade, D.J.; Fang, P.; Dreyton, C.J.; Zhang, Y.; Fuhrmann, J.; Rempel, D.; Bax, B.D.; Coonrod, S.A.; Lewis, H.D.; Guo, M.; Gross, M.L.; Thompson, P.R. Protein arginine deiminase 2 binds calcium in an ordered fashion implications for inhibitor design (2015), ACS Chem. Biol., 10, 1043-1053 .
[Jamali 2016] Jamali, H.; Khan, H.A.; Tjin, C.C.; Ellman, J.A. Cellular activity of new small molecule protein arginine deiminase 3 (PAD3) inhibitors (2016), ACS Med. Chem. Lett., 7, 847-851 .
[Damgaard 2017] Damgaard, D.; Bjorn, M.E.; Jensen, P.O.; Nielsen, C.H. Reactive oxygen species inhibit catalytic activity of peptidylarginine deiminase (2017), J. Enzyme Inhib. Med. Chem., 32, 1203-1208 .
[Subramanian 2015b] Subramanian, V.; Knight, J.S.; Parelkar, S.; Anguish, L.; Coonrod, S.A.; Kaplan, M.J.; Thompson, P.R. Design, synthesis, and biological evaluation of tetrazole analogs of Cl-amidine as protein arginine deiminase inhibitors (2015), J. Med. Chem., 58, 1337-1344 .
[Bereta 2019] Bereta, G.; Goulas, T.; Madej, M.; Bielecka, E.; Sola, M.; Potempa, J.; Xavier Gomis-Rueth, F. Structure, function, and inhibition of a genomic/clinical variant of Porphyromonas gingivalis peptidylarginine deiminase (2019), Protein Sci., 28, 478-486 .
[Lee 2017] Lee, C.; Lin, C.; Liu, Y.; Liu, G.; Liu, J.; Hung, H. Molecular interplay between the dimer interface and the substrate-binding site of human peptidylarginine deiminase 4 (2017), Sci. Rep., 7, 42662 .